Pathway: L-histidine biosynthesis
Organism: Shigella boydii serotype 18 (strain CDC 3083-94 / BS512)

Class: Amino-acid biosynthesis

Sub-pathway: L-histidine from 5-phospho-alpha-D-ribose 1-diphosphate
Step 1 of 9: ATP phosphoribosyltransferase, gene hisG (SbBS512_E1213), UniProt B2TYG1, EC 2.4.2.17
  1-(5-phospho-beta-D-ribosyl)-ATP + diphosphate = 5-phospho-alpha-D-ribose 1-diphosphate + ATP [RHEA:18473]
  Cofactors: Mg(2+)
  Regulation: Feedback inhibited by histidine.
  Location: Cytoplasm
  Evidence for the pathway: by sequence model
Step 4 of 9: 1-(5-phosphoribosyl)-5-[(5-phosphoribosylamino)methylideneamino] imidazole-4-carboxamide isomerase, gene hisA (SbBS512_E1208), UniProt B2TYF6, EC 5.3.1.16
  1-(5-phospho-beta-D-ribosyl)-5-[(5-phospho-beta-D-ribosylamino)methylideneamino]imidazole-4-carboxamide = 5-[(5-phospho-1-deoxy-D-ribulos-1-ylimino)methylamino]-1-(5-phospho-beta-D-ribosyl)imidazole-4-carboxamide [RHEA:15469]
  Location: Cytoplasm
  Evidence for the pathway: by sequence model
Step 5 of 9: Imidazole glycerol phosphate synthase subunit HisF, gene hisF (SbBS512_E1207), UniProt B2TYF5, EC 4.3.2.10
  5-[(5-phospho-1-deoxy-D-ribulos-1-ylimino)methylamino]-1-(5-phospho-beta-D-ribosyl)imidazole-4-carboxamide + L-glutamine = D-erythro-1-(imidazol-4-yl)glycerol 3-phosphate + 5-amino-1-(5-phospho-beta-D-ribosyl)imidazole-4-carboxamide + L-glutamate + H(+) [RHEA:24793]
  Location: Cytoplasm
  Function: IGPS catalyzes the conversion of PRFAR and glutamine to IGP, AICAR and glutamate. The HisF subunit catalyzes the cyclization activity that produces IGP and AICAR from PRFAR using the ammonia provided by the HisH subunit.
  Evidence for the pathway: by sequence model
Step 7 of 9: Histidinol-phosphate aminotransferase, gene hisC (SbBS512_E1211), UniProt B2TYF9, EC 2.6.1.9
  L-histidinol phosphate + 2-oxoglutarate = 3-(imidazol-4-yl)-2-oxopropyl phosphate + L-glutamate [RHEA:23744]
  Cofactors: pyridoxal 5'-phosphate
  Evidence for the pathway: by sequence model
